ATG11 (SGD:S000006253)
GO-CAM causal activity model. Organism: Saccharomyces cerevisiae S288C.

Annotated activities:
- ATG11 has SNARE binding; input VAM7; part of cellular response to nitrogen starvation [PMID 26774783]
- ATG11 has mitochondrion autophagosome adaptor activity [PMID 40899612]
- ATG11 has molecular adaptor activity [PMID 17295840]
- ATG11 acts in cytoplasm to vacuole targeting by the Cvt pathway [PMID 15659643]
- ATG11 acts causally upstream of or within chromosome segregation [PMID 40173187]
- ATG11 acts in protein-containing complex localization (input Cvt complex) [PMID 12479808]
- ATG11 acts in pexophagy [PMID 11309418]
- ATG11 acts in protein localization to phagophore assembly site (input ATG29) [PMID 23858448]
- ATG11 acts in protein localization to phagophore assembly site (input VAM7) [PMID 26774783]
- ATG11 acts in piecemeal microautophagy of the nucleus [PMID 18701704]
- ATG11 acts in positive regulation of autophagosome assembly [PMID 18077553]
- ATG11 acts in autophagy of mitochondrion [PMID 19793921]
- ATG11 acts in autophagy [PMID 28013049]
- ATG11 acts in autophagosome assembly (part of cellular response to nitrogen starvation) [PMID 18725539]
- ATG11 acts in reticulophagy [PMID 26181331]
Other statements:
- ATG11 (active in old mitotic spindle pole body) [PMID 40173187]
- ATG11 (active in vacuolar membrane) [PMID 40173187]
- ATG11 (located in phagophore assembly site) [PMID 15659643]